Relations of Homo sapiens LARP4 in Comparative Toxicogenomics Database, through Pathway Commons
Pathway Commons computed the links between genes from records about chemicals. Many just mean that two genes share a chemical or a treatment in the cited papers.

LARP4 has its expression controlled by NOG [PMID 27188386].
LARP4 has its state changed by OGA.
LARP4 is affected by 17beta-estradiol [PMID 19167446, 22574217, 31614463]; 2-methylcholine [PMID 21179406]; FR900359 [PMID 37730182]; Silver [PMID 26014281]; acrolein [PMID 32699268]; acrylamide [PMID 32763439]; alpha-pinene [PMID 32699268]; benzo[a]pyrene [PMID 27901495]; benzo[a]pyrene diol epoxide I [PMID 19150397]; caffeine [PMID 35688186]; cobalt dichloride [PMID 19376846]; copper(II) oxide [PMID 22077320]; copper(II) sulfate [PMID 19549813]; coumarin [PMID 35688186]; dorsomorphin [PMID 27188386]; doxorubicin [PMID 29803840]; entinostat [PMID 26272509, 27188386]; enzyme inhibitor [PMID 23301498]; geldanamycin [PMID 26705709]; hydrogen peroxide [PMID 21179406]; isotretinoin [PMID 20436886]; ivermectin [PMID 32959892]; mercury dichloride [PMID 27188386]; ozone [PMID 32699268]; paracetamol [PMID 21420995].
LARP4 is affected by perfluorooctane-1-sulfonic acid [PMID 27153767]; progesterone [PMID 18070364]; ribonucleotide; sodium arsenite [PMID 30528433]; sulindac [PMID 11906190]; thimerosal [PMID 27188386]; trichostatin A [PMID 24935251]; valproic acid [PMID 23179753, 28001369]; volatile organic compound [PMID 32699268]; vorinostat [PMID 27188386].